MNXR100316: GLYBt4 LPAREN 2 RPAREN r

Reaction: 2 Na(+) [side 1] + glycine betaine [side 1] = 2 Na(+) [side 2] + glycine betaine [side 2]
Mass and charge balanced. Transport between compartments.
Compounds:
- Na(+) (MNXM27; chebi:29101), Na, charge 1, SMILES [Na+]
- glycine betaine (MNXM289; chebi:17750), C5H11NO2, charge 0, SMILES C[N+](C)(C)CC(=O)[O-]

The same reaction in each source database:
- BiGG GLYBt4_2_r (GLYBt4 LPAREN 2 RPAREN r): Glycine betaine [cytosol] + 2 Sodium [cytosol] = Glycine betaine [extracellular] + 2 Sodium [extracellular]
- VMH GLYBt4_2_r: 2 Sodium [extracellular] + glycine betaine [extracellular] => 2 Sodium [cytosol] + glycine betaine [cytosol]
